Olfr288 (MGI:MGI:3030122)
GO-CAM causal activity model. Organism: Mus musculus.

Annotated activities:
- Or10ad1c acts causally upstream of or within G protein-coupled receptor signaling pathway [PMID 14611657]
- Or10ad1c acts causally upstream of or within sensory perception of smell [PMID 14611657]
- Or10ad1c has olfactory receptor activity [PMID 14611657]
Other statements:
- Or10ad1c (located in membrane) [PMID 14611657]